YWHAQ-CALM1-CABIN1 complex
Homo sapiens, CORUM

P62158 is obsolete. On May 10, 2017 this ID became obsolete. It can now be found as secondary accession in P0DP23, P0DP24 and P0DP25. We will update the UniProt-IDs in our database within the next days. However, it will be only seen on the CORUM webpage until there will be a new stable release for download.

Functions: signaling
Purification: affinity chromatography technology
Reference: PMID 15902271

Subunits (3):
- CABIN1 (calcineurin binding protein 1): Calcineurin-binding protein cabin-1
- CALM1 (calmodulin 1): Calmodulin-1
- YWHAQ (tyrosine 3-monooxygenase/tryptophan 5-monooxygenase activation protein theta): 14-3-3 protein theta
